Pathway figure: Cerebrospinal Fluid Dysregulation via a SPAK and OSR1 Targeted Framework Nucleic Acid in Hydrocephalus
Paper: Modulation of Cerebrospinal Fluid Dysregulation via a SPAK and OSR1 Targeted Framework Nucleic Acid in Hydrocephalus. Qiguang Wang, et al. Adv Sci (Weinh). 2024 May;11(17). PMC11077654, S1
Possible Homo sapiens genes, matched automatically to the figure's text: CD86, NOS2, ISYNA1, MAPK1, MAPK3, MAPK11, MAPK12, MAPK13, MAPK14, MAPK8, MAPK9, MAPK10, CSF2, LAMC2, CSF1, OSR1, OXSR1, OSER1, PDX1

Caption: TSOs inhibit CSF hypersecretion by downregulating SPAK and OSR1 in ChP epithelial cells and inhibiting the phenotypic switch of ChP macrophages from M0 to M1 through MAPK signaling pathways, thus preventing hydrocephalus formation
